microcystin synthetase protein McyI
KEGG ortholog K16133
Symbol: mcyI

[Pathways]
- Nonribosomal peptide structures (map01054)

[Functional classification]
- KEGG Orthology (KO) > Brite Hierarchies > Protein families: metabolism > Polyketide biosynthesis proteins
- Polyketide biosynthesis proteins > Nonribosomal peptide tailoring proteins > Others

[References]
- Tillett D et al. Structural organization of microcystin biosynthesis in Microcystis aeruginosa PCC7806: an integrated peptide-polyketide synthetase system. Chem Biol 7:753-64 (2000) doi:10.1016/S1074-5521(00)00021-1
